Reaction: 1,2-didecanoyl-sn-phosphatidylinositol (MNXM32137) + H2O (WATER) = 1,2-didecanoyl-sn-glycerol (MNXM734031) + Soluble variant-surface-glycoprotein (MNXM740193)
Not balanced or not checked.
Compounds:
- 1,2-didecanoyl-sn-phosphatidylinositol (MNXM32137; chebi:28564)
- H2O (WATER; mnx:WATER), H2O, charge 0, SMILES [H]O[H]
- 1,2-didecanoyl-sn-glycerol (MNXM734031; chebi:18155), C23H44O5, charge 0, SMILES CCCCCCCCCC(=O)OC[C@H](CO)OC(=O)CCCCCCCCC
- Soluble variant-surface-glycoprotein (MNXM740193; seedM:cpd12525)

The same reaction in each source database:
- ModelSEED: H2O + 1,2-Didecanoyl-sn-phosphatidylinositol = 1,2-Didecanoylglycerol + Soluble variant-surface-glycoprotein

Names: Variant-surface-glycoprotein-1,2-didecanoyl-sn-phosphatidyl-inositol; inositolphosphohydrolase; glycosylphosphatidylinositol diacylglycerol-lyase
EC numbers: 4.6.1.14 (glycosylphosphatidylinositol diacylglycerol-lyase)
Source identifiers: ModelSEED rxn06697
MetaNetX MNXR135326
